MNXR123704: 3Beta-Hydroxysteroid 3-Dehydrogenase

Reaction: H(+) (MNXM1) + NADPH (MNXM738702) + 5alpha-cholest-8-en-3-one (MNXM740536) = 5alpha-cholest-8-en-3beta-ol (MNXM2494) + NADP(+) (MNXM5)
Mass and charge balanced.
Compounds:
- H(+) (MNXM1; mnx:PROTON), H, charge 1, SMILES [H+]
- NADPH (MNXM738702; chebi:57783), C21H26N7O17P3, charge -4, SMILES NC(=O)C1=CN([C@@H]2O[C@H](COP(=O)([O-])OP(=O)([O-])OC[C@H]3O[C@@H](N4C=NC5=C4N=CN=C5N)[C@H](OP(=O)([O-])[O-])[C@@H]3O)[C@@H](O)[C@H]2O)C=CC1
- 5alpha-cholest-8-en-3-one (MNXM740536; chebi:87056), C27H44O, charge 0, SMILES CC(C)CCC[C@@H](C)[C@H]1CC[C@H]2C3=C(CC[C@]12C)[C@@]1(C)CCC(=O)C[C@@H]1CC3
- 5alpha-cholest-8-en-3beta-ol (MNXM2494; chebi:16608), C27H46O, charge 0, SMILES CC(C)CCC[C@@H](C)[C@H]1CC[C@H]2C3=C(CC[C@]12C)[C@@]1(C)CC[C@H](O)C[C@@H]1CC3
- NADP(+) (MNXM5; chebi:58349), C21H25N7O17P3, charge -3, SMILES NC(=O)C1=CC=C[N+]([C@@H]2O[C@H](COP(=O)([O-])OP(=O)([O-])OC[C@H]3O[C@@H](N4C=NC5=C4N=CN=C5N)[C@H](OP(=O)([O-])[O-])[C@@H]3O)[C@@H](O)[C@H]2O)=C1
EC numbers: 1.1.1.270 (3beta-hydroxysteroid 3-dehydrogenase)

The same reaction in each source database:
- BiGG HMR_1552 (3Beta-Hydroxysteroid 3-Dehydrogenase): Nicotinamide adenine dinucleotide phosphate + 5alpha-cholest-8-en-3beta-ol = H+ + Nicotinamide adenine dinucleotide phosphate - reduced + 5Alpha-Cholest-8-En-3-One
- MetaCyc RXN66-24 (zymostenol 3-dehydrogenase): zymostenol + NADP+ <= H+ + 5alpha-cholesta-8-en-3-one + NADPH
- Rhea 46852: 5alpha-cholest-8-en-3-one + NADPH + H(+) = 5alpha-cholest-8-en-3beta-ol + NADP(+)
- ModelSEED rxn26880 (RXN66-24.c; zymostenol 3-dehydrogenase): NADPH + H+ + 5alpha-cholesta-8-en-3-one = NADP + Zymostenol
- ModelSEED rxn26881 (RXN66-24.r; zymostenol 3-dehydrogenase): NADPH + H+ + 5alpha-cholesta-8-en-3-one = NADP + Zymostenol
- VMH HMR_1552: h + Nicotinamide adenine dinucleotide phosphate - reduced + 5Alpha-Cholest-8-En-3-One => Nicotinamide adenine dinucleotide phosphate + 5alpha-cholest-8-en-3beta-ol
